SEED subsystem: Ribonucleotide reduction

A scenario is the conversion of a defined substrate into a defined product. Each reaction list is pooled over the scenarios named above it and their alternative paths, so a single conversion may use only some of its reactions.

Scenarios: ADP to dADP; ATP to dATP; CTP to dCTP; GDP to dGDP; GTP to dGTP
  ADP + trdrd <=> H2O + dADP + trdox (EC 1.17.4.1)
  H2O + dUDP + trdox <=> UDP + trdrd (EC 1.17.4.1)
  ATP + trdrd <=> H2O + dATP + trdox (EC 1.17.4.2)
  H2O + dCDP + trdox <=> CDP + trdrd (EC 1.17.4.1)
  GDP + trdrd <=> H2O + dGDP + trdox (EC 1.17.4.1)
  GTP + trdrd <=> H2O + dGTP + trdox (EC 1.17.4.2)
  CTP + trdrd <=> H2O + dCTP + trdox (EC 1.17.4.2)
  UTP + trdrd <=> H2O + dUTP + trdox (EC 1.17.4.2)